Inner membrane protein YjeH (yjeH, b4141, UniProt P39277)

Organism: Escherichia coli K-12 MG1655
General function: L-amino acid transport

Gene Ontology
Function: amino acid transmembrane transport; antiporter activity; integral component of plasma membrane; L-alpha-amino acid transmembrane transport; L-amino acid transmembrane transporter activity; L-amino acid transport